Am 580
organism not stated, Comparative Toxicogenomics Database, MeSH C068073

Am 580 results in increased activity of protein:
- RARA (PMID 17460283)

Interactions in context:
- Am 580 binds to and affects the activity of RARA protein (PMID 16982809)
- Am 580 binds to and results in increased activity of RARA protein (PMID 10651997, 15855632, 17392484)
